a neolactoside IV(3)-alpha-NeuAc-nLc4Cer (cpd41655) in ModelSEED biochemistry

formula C41H66N3O31R2, charge -1; SMILES *C(=O)N[C@@H](CO[C@@H]1O[C@H](CO)[C@@H](O[C@@H]2O[C@H](CO)[C@H](O)[C@H](O[C@@H]3O[C@H](CO)[C@@H](O[C@@H]4O[C@H](CO)[C@H](O)[C@H](O[C@]5(C(=O)[O-])C[C@H](O)[C@@H](NC(C)=O)[C@H]([C@H](O)[C@H](O)CO)O5)[C@H]4O)[C@H](O)[C@H]3NC(C)=O)[C@H]2O)[C@H](O)[C@H]1O)[C@@H](*)O

Synonyms: IV3NeuAc-nLc4Cer(1-); alpha-Neup5Ac-(2->3)-beta-D-Galp-(1->4)-beta-D-GlcpNAc-(1->3)-beta-D-Galp-(1->4)-beta-D-Glcp-(1<->1')-Cer(1-)

ChEBI 90390

Formed in:
- CMP-N-acetylneuraminate + a neolactoside nLc4Cer <=> CMP + H+ + a neolactoside IV(3)-alpha-NeuAc-nLc4Cer (rxn55861)
Consumed in:
- GDP-beta-L-fucose + a neolactoside IV(3)-alpha-NeuAc-nLc4Cer <=> GDP + H+ + N-acetyl-alpha-neuraminosyl-(2->3)-beta-D-galactosyl-(1->4)-[alpha-L-fucosyl-(1->3)]-N-acetyl-beta-D-glucosaminyl-(1->3)-beta-D-galactosyl-(1->4)-beta-D-glucosyl-(1<->1')-ceramide (rxn52614)